Organism: Helicobacter pylori (strain DSM 105292 / G27)

Member: Phosphate acyltransferase, gene plsX (HPG27_184), UniProt B5Z9X1, EC 2.3.1.274
  a fatty acyl-[ACP] + phosphate = an acyl phosphate + holo-[ACP] [RHEA:42292]
  Location: Cytoplasm
  Evidence for the pathway: by sequence model

Pathway: phospholipid metabolism (lipid metabolism) in Helicobacter pylori (strain DSM 105292 / G27).
